Curated chemical-gene interactions, Comparative Toxicogenomics Database
Organism: Cricetulus griseus

Interactions in context:
- the compound inhibits the reaction [Dactinomycin results in increased cleavage of and results in increased activity of CASP3 protein] (PMID 14640974)
- the compound inhibits the reaction [Dactinomycin results in increased cleavage of PARP1 protein] (PMID 14640974)
- the compound inhibits the reaction [Dactinomycin results in increased cleavage of PRKCD protein] (PMID 14640974)

Compound: benzyloxycarbonyl-valyl-alanyl-aspartyl-fluoromethane (MeSH C103712)
